# serine/threonine-protein phosphatase PP1-1
KEGG ortholog K15427
Symbol: SIT4, PPH1
EC: 3.1.3.16

## Functional classification
- KEGG Orthology (KO) > Brite Hierarchies > Protein families: metabolism > Protein phosphatases and associated proteins
- KEGG Orthology (KO) > Brite Hierarchies > Protein families: genetic information processing > Transfer RNA biogenesis
- Enzymes > 3. Hydrolases > 3.1  Acting on ester bonds > 3.1.3  Phosphoric-monoester hydrolases > 3.1.3.16  protein-serine/threonine phosphatase
- Protein phosphatases and associated proteins > Protein serine/threonine phosphatases > Phosphoprotein phosphatases (PPPs) > Protein phosphatase-6 > Catalytic subunits
- Transfer RNA biogenesis > Eukaryotic type > tRNA modification factors > Elongator related proteins

## Genes in model organisms
- Saccharomyces cerevisiae (budding yeast): SIT4
- Schizosaccharomyces pombe (fission yeast): ppe1

## Cross-references
- COG: COG0639
- GO: 0004722

## References
- Jablonowski D et al. Distinct subsets of Sit4 holophosphatases are required for inhibition of Saccharomyces cerevisiae growth by rapamycin and zymocin. Eukaryot Cell 8:1637-47 (2009) doi:10.1128/EC.00205-09
- Goshima G et al. The role of Ppe1/PP6 phosphatase for equal chromosome segregation in fission yeast kinetochore. EMBO J 22:2752-63 (2003) doi:10.1093/emboj/cdg266
